EVC: pathway-derived functional interactions
Reactome functional interaction network. Organism: Homo sapiens.

- EVC acts on [activation] GLI1, GLI2, GLI3, SUFU.
- EVC is functionally linked, without direction, to [same complex, shared input] EFCAB7, IQCE, SMO.
- EVC is functionally linked, without direction, to [same complex] EVC2.